CXCR3: innate immunity interactions
Curated in InnateDB. Organism: Homo sapiens.

- GATA3 interacts with CXCR3 (physical association; CXCR3 dna). chromatin immunoprecipitation assay, T-helper 1 cell, peripheral blood, PMID 23232398
- LASP1 physically interacts with CXCR3 (physical interaction). pull down, PMID 20419088
- TBX21 interacts with CXCR3 (physical association; CXCR3 dna). chromatin immunoprecipitation assay, T-helper 1 cell, peripheral blood, PMID 23232398